probable ATP-binding component of ABC transporter (PA2812); also called yadG

Organism: Pseudomonas aeruginosa PAO1
Location: Cytoplasmic Membrane
Specific function: ATP binding, ATPase activity

Gene Ontology:
Function: ATP binding; ATPase activity